Organism: Geobacter sulfurreducens (strain ATCC 51573 / DSM 12127 / PCA)

Member: 7-cyano-7-deazaguanine synthase, gene queC (GSU0483), UniProt Q74FW9, EC 6.3.4.20
  7-carboxy-7-carbaguanine + NH4(+) + 2 ATP => 7-cyano-7-carbaguanine + 2 AMP + 2 diphosphate + 2 H(+) [RHEA:27982]
  7-carboxy-7-carbaguanine + ATP + H(+) => 7-carboxyadenylyl-7-carbaguanine + diphosphate [RHEA:85175]
  7-carboxyadenylyl-7-carbaguanine + NH4(+) => 7-amido-7-carbaguanine + AMP + 2 H(+) [RHEA:85179]
  7-amido-7-carbaguanine + ATP => 7-iminomethyladenylyl-7-carbaguanine + diphosphate [RHEA:85183]
  7-iminomethyladenylyl-7-carbaguanine => 7-cyano-7-carbaguanine + AMP + H(+) [RHEA:85187]
  Cofactors: Zn(2+)
  Evidence for the pathway: by sequence model
Member: 7-carboxy-7-deazaguanine synthase, gene queE (GSU1721), UniProt Q74CF3, EC 4.3.99.3
  6-carboxy-5,6,7,8-tetrahydropterin + H(+) = 7-carboxy-7-carbaguanine + NH4(+) [RHEA:27974]
  Cofactors: [4Fe-4S] cluster, S-adenosyl-L-methionine, Mg(2+)
  Function: Catalyzes the complex heterocyclic radical-mediated conversion of 6-carboxy-5,6,7,8-tetrahydropterin (CPH4) to 7-carboxy-7-deazaguanine (CDG), a step common to the biosynthetic pathways of all 7-deazapurine-containing compounds.
  Evidence for the pathway: by sequence model

Pathway: 7-cyano-7-deazaguanine biosynthesis (purine metabolism) in Geobacter sulfurreducens (strain ATCC 51573 / DSM 12127 / PCA).
